MNXR201387: reaction in the MetaNetX namespace

Reaction: o-quinone methide (MNXM1376294) + penilactone D (MNXM1376299) + H(+) (MNXM1) = penilactone B (MNXM1376301)
Mass and charge balanced.
Compounds:
- o-quinone methide (MNXM1376294; chebi:188927), C10H10O3, charge 0, SMILES C=C1C(=O)C(C)=CC(C(C)=O)=C1O
- penilactone D (MNXM1376299; chebi:188934), C16H14O8, charge -2, SMILES CC(=O)C1=CC(C)=C(O)C(CC2=C([O-])[C@H](CC(=O)[O-])OC2=O)=C1O
- H(+) (MNXM1; mnx:PROTON), H, charge 1, SMILES [H+]
- penilactone B (MNXM1376301; chebi:188936), C26H25O11, charge -1, SMILES CC(=O)C1=CC(C)=C2O[C@]3(O)[C@H](CC(=O)[O-])OC(=O)[C@]3(CC3=C(O)C(C)=CC(C(C)=O)=C3O)CC2=C1O

The same reaction in each source database:
- Rhea 70103: penilactone D + o-quinone methide + H(+) = penilactone B
